calcium transport I

Organism: Homo sapiens
Source: HumanCyc (Pathway Commons 12) PWY-6166

Steps:

Reaction 1: Ca2+[cytosol] + ATP + H2O ↔ Ca2+[golgi lumen] + ADP + phosphate + H+ (transport with reaction)
Inputs: Ca2+ [cytosol] + ATP [cytosol] + H2O [cytosol]
Outputs: ADP [cytosol] + H+ [cytosol] + phosphate [cytosol] + Ca2+ [Golgi lumen]
Catalyst: SERCA1 (ATP2A1) [smooth endoplasmic reticulum] | Calcium-transporting ATPase type 2C member 1 (ATP2C1) [membrane] | SERCA2 (ATP2A2) [plasma membrane] | SERCA3 (ATP2A3) [plasma membrane] | Calcium-transporting ATPase type 2C member 2 (ATP2C2) [membrane] (EC 3.6.3.8)

Participating genes (5): ATP2A1, ATP2A2, ATP2A3, ATP2C1, ATP2C2